Target: THEM5
Organism: Homo sapiens
Identifier: Q8N1Q8
Protein name: Acyl-coenzyme A thioesterase THEM5

Regulation collected from pathway and interaction resources:
- AR (Androgen receptor) regulates transcription of THEM5 [HTRIdb; PMID 20610535]

Intercellular roles and location: intracellular